zearalenol
Homo sapiens, Comparative Toxicogenomics Database, MeSH C029659

Zearalenol results in increased expression of mRNA:
- AHR, AKT1, DNMT1, FABP1, HK2, LDLR, NR1H3, PPARA, PPARG (PMID 32119988)
- ABCC1, ABCC2, ABCG2 (PMID 22310176)
- BAX, ESR2 (PMID 32956828)

Zearalenol results in decreased activity of protein:
- CYP1A2, CYP2C9, CYP2D6, CYP3A4, SLCO1A2, SLCO1B1, SLCO1B3, SLCO2B1 (PMID 38341109)
- PPARG, THRB (PMID 27481073)
- AR (PMID 25455890)

Zearalenol results in increased expression of protein:
- ATF4, DDIT3, HSPA5, PDIA6, PPP1R15A (PMID 26584763)
- ABCC1, ABCC2 (PMID 22310176)
- PGR (PMID 21803136)
- PPARG (PMID 32119988)

Zearalenol results in decreased expression of mRNA:
- ABCC1, ABCC2, ABCG2 (PMID 22310176)
- BCL2 (PMID 32956828)

Zearalenol results in decreased expression of protein:
- ABCC1, ABCC2, ABCG2 (PMID 22310176)
- CAT (PMID 28477956)

Zearalenol results in increased activity of protein:
- CASP3 (PMID 26584763)
- ESR1 (PMID 11331656)

Zearalenol binds to protein:
- ESR1 (PMID 11162928)
- SHBG (PMID 25349334)

Zearalenol affects the expression of mRNA:
- CASP3 (PMID 32956828)

Zearalenol results in increased methylation of promoter:
- PPARG (PMID 32119988)

Zearalenol results in increased splicing of mRNA:
- XBP1 (PMID 26584763)

Interactions in context:
- ABCC1 protein results in increased transport of zearalenol (PMID 19647055)
- verlukast inhibits the reaction [ABCC1 protein results in increased transport of zearalenol] (PMID 19647055)
- zearalenol metabolite inhibits the reaction [ABCC1 protein results in increased transport of calcein AM] (PMID 19647055)
- ABCC2 protein results in increased transport of zearalenol (PMID 19647055)
- verlukast inhibits the reaction [ABCC2 protein results in increased transport of zearalenol] (PMID 19647055)
- zearalenol inhibits the reaction [ABCC2 protein results in increased transport of calcein AM] (PMID 19647055)
- ABCC3 protein results in increased transport of zearalenol (PMID 19647055)
- verlukast inhibits the reaction [ABCC3 protein results in increased transport of zearalenol] (PMID 19647055)
- zearalenol inhibits the reaction [ABCC3 protein results in increased transport of calcein AM] (PMID 19647055)
- [15-acetyldeoxynivalenol co-treated with 3-acetyldeoxynivalenol co-treated with deoxynivalenol co-treated with zearalenol co-treated with Zearalenone] results in decreased activity of AR protein (PMID 27481073)
- zearalenol inhibits the reaction [Testosterone binds to and results in increased activity of AR protein] (PMID 21803136)
- [zearalenol co-treated with beauvericin] results in increased expression of BAX mRNA (PMID 32956828)
- [zearalenol co-treated with beauvericin] results in increased expression of BCL2 mRNA (PMID 32956828)
- Quercetin inhibits the reaction [zearalenol results in increased activity of CASP3 protein] (PMID 26584763)
- [zearalenol co-treated with beauvericin] results in increased expression of CASP3 mRNA (PMID 32956828)
- COMT protein results in increased methylation of zearalenol metabolite (PMID 22285433)
- CYP1A2 protein results in decreased abundance of zearalenol (PMID 38341109)
- CYP1A2 protein results in increased hydroxylation of zearalenol (PMID 19931366)
- [CYP1A2 protein results in increased hydroxylation of zearalenol] which results in increased chemical synthesis of Catechols (PMID 19931366)
- CYP3A4 protein results in decreased abundance of zearalenol (PMID 38341109)
- zearalenol binds to and results in increased activity of ESR1 protein (PMID 15026083, 22223399)
- Quercetin inhibits the reaction [zearalenol results in increased expression of HSPA5 protein] (PMID 26584763)
- zearalenol binds to and results in increased activity of NR1I2 protein (PMID 22223399)
- Fulvestrant inhibits the reaction [zearalenol results in increased expression of PGR protein] (PMID 21803136)
- zearalenol promotes the reaction [Progesterone binds to and results in increased activity of PGR protein] (PMID 21803136)
- Quercetin inhibits the reaction [zearalenol results in increased expression of PPP1R15A protein] (PMID 26584763)
- [15-acetyldeoxynivalenol co-treated with 3-acetyldeoxynivalenol co-treated with deoxynivalenol co-treated with zearalenol co-treated with Zearalenone] results in decreased activity of THRB protein (PMID 27481073)

Effects on cell and tissue processes:
- daidzein promotes the reaction [zearalenol results in increased alkaline phosphatase activity], in Endometrium, Cell Line, Tumor (PMID 35986755)
- Equol promotes the reaction [zearalenol results in increased alkaline phosphatase activity], in Endometrium, Cell Line, Tumor (PMID 35986755)
- Genistein promotes the reaction [zearalenol results in increased alkaline phosphatase activity], in Endometrium, Cell Line, Tumor (PMID 35986755)
- zearalenol affects the reaction [Equol results in increased alkaline phosphatase activity], in Endometrium, Cell Line, Tumor (PMID 35986755)
- zearalenol affects the reaction [glycitein affects alkaline phosphatase activity], in Endometrium, Cell Line, Tumor (PMID 35986755)
- zearalenol promotes the reaction [daidzein results in increased alkaline phosphatase activity], in Endometrium, Cell Line, Tumor (PMID 35986755)
- zearalenol promotes the reaction [Equol results in increased alkaline phosphatase activity], in Endometrium, Cell Line, Tumor (PMID 35986755)
- zearalenol results in increased alkaline phosphatase activity, in Endometrium, Cell Line, Tumor (PMID 35986755)
- [beauvericin co-treated with zearalenol] affects apoptotic process, in Neurons, Cell Line, Tumor (PMID 33872728)
- zearalenol affects apoptotic process, in Neurons, Cell Line, Tumor (PMID 33872728)
- zearalenol results in increased apoptotic process, in HCT116 Cells (PMID 26584763)
- BAK1 gene mutant form inhibits the reaction [zearalenol results in increased cell death], in HCT116 Cells (PMID 26584763)
- BAX gene mutant form inhibits the reaction [zearalenol results in increased cell death], in HCT116 Cells (PMID 26584763)
- Quercetin inhibits the reaction [zearalenol results in increased cell death], in HCT116 Cells (PMID 26584763)
- zearalenol results in increased cell death, in HCT116 Cells (PMID 26584763)
- zearalenol metabolite results in increased cell population proliferation, in MCF-7 Cells (PMID 29057713)
- daidzein affects the reaction [zearalenol affects cellular metabolic process], in Endometrium, Cell Line, Tumor (PMID 35986755)
- Equol affects the reaction [zearalenol affects cellular metabolic process], in Endometrium, Cell Line, Tumor (PMID 35986755)
- Genistein affects the reaction [zearalenol affects cellular metabolic process], in Endometrium, Cell Line, Tumor (PMID 35986755)
- glycitein affects the reaction [zearalenol affects cellular metabolic process], in Endometrium, Cell Line, Tumor (PMID 35986755)
- zearalenol affects cellular metabolic process, in Endometrium, Cell Line, Tumor (PMID 35986755)
- zearalenol affects the reaction [daidzein affects cellular metabolic process], in Endometrium, Cell Line, Tumor (PMID 35986755)
- zearalenol affects the reaction [Equol affects cellular metabolic process], in Endometrium, Cell Line, Tumor (PMID 35986755)
- zearalenol affects the reaction [Genistein affects cellular metabolic process], in Endometrium, Cell Line, Tumor (PMID 35986755)
- zearalenol affects the reaction [glycitein affects cellular metabolic process], in Endometrium, Cell Line, Tumor (PMID 35986755)
- zearalenol results in decreased cellular metabolic process, in Hep G2 Cells (PMID 32119988)
- zearalenol results in increased DNA methylation on cytosine, in Hep G2 Cells (PMID 32119988)
- [[beauvericin co-treated with zearalenol] affects mitotic cell cycle process] which results in increased G0 to G1 transition, in Neurons, Cell Line, Tumor (PMID 33872728)
- [zearalenol affects mitotic cell cycle process] which affects G0 to G1 transition, in Neurons, Cell Line, Tumor (PMID 33872728)
- [[beauvericin co-treated with zearalenol] affects mitotic cell cycle process] which results in decreased G2/M transition of mitotic cell cycle, in Neurons, Cell Line, Tumor (PMID 33872728)
- [zearalenol affects mitotic cell cycle process] which affects G2/M transition of mitotic cell cycle, in Neurons, Cell Line, Tumor (PMID 33872728)
- zearalenol affects glutathione metabolic process, in Hep G2 Cells (PMID 28477956)
- [zearalenol affects glutathione metabolic process] which results in decreased abundance of Glutathione, in Hep G2 Cells (PMID 28477956)
- [zearalenol co-treated with beauvericin] results in increased glutathione metabolic process, in Neural Stem Cells, Cell Line, Tumor (PMID 32956828)
- [[zearalenol co-treated with beauvericin] results in increased glutathione metabolic process] which results in decreased oxidation of Glutathione, in Neural Stem Cells, Cell Line, Tumor (PMID 32956828)
- zearalenol results in increased glutathione metabolic process, in Neural Stem Cells, Cell Line, Tumor (PMID 32956828)
- [zearalenol results in increased glutathione metabolic process] which results in decreased oxidation of Glutathione, in Neural Stem Cells, Cell Line, Tumor (PMID 32956828)
- zearalenol results in increased histone H3-K27 trimethylation, in Hep G2 Cells (PMID 32119988)
- zearalenol results in increased histone H3-K9 acetylation, in Hep G2 Cells (PMID 32119988)
- zearalenol results in increased histone H3-K9 trimethylation, in Hep G2 Cells (PMID 32119988)
- [beauvericin co-treated with zearalenol] affects mitotic cell cycle process, in Neurons, Cell Line, Tumor (PMID 33872728)
- [[beauvericin co-treated with zearalenol] affects mitotic cell cycle process] which results in decreased mitotic S phase, in Neurons, Cell Line, Tumor (PMID 33872728)
- zearalenol affects mitotic cell cycle process, in Neurons, Cell Line, Tumor (PMID 33872728)
- [zearalenol affects mitotic cell cycle process] which results in decreased mitotic S phase, in Neurons, Cell Line, Tumor (PMID 33872728)
- zearalenol affects necrotic cell death, in Neurons, Cell Line, Tumor (PMID 33872728)
- [15-acetyldeoxynivalenol co-treated with 3-acetyldeoxynivalenol co-treated with deoxynivalenol co-treated with zearalenol co-treated with Zearalenone] results in increased nuclear estrogen receptor activity (PMID 27481073)
- [zearalenol co-treated with Zearalenone] results in increased nuclear estrogen receptor activity (PMID 27481073)
- zearalenol results in increased nuclear estrogen receptor activity (PMID 27481073)
- alternariol promotes the reaction [zearalenol results in increased positive regulation of alkaline phosphatase activity], in Endometrium, Cell Line, Tumor (PMID 27401186)
- Fulvestrant inhibits the reaction [alternariol promotes the reaction [zearalenol results in increased positive regulation of alkaline phosphatase activity]], in Endometrium, Cell Line, Tumor (PMID 27401186)
- Fulvestrant inhibits the reaction [zearalenol results in increased positive regulation of alkaline phosphatase activity], in Endometrium, Cell Line, Tumor (PMID 27401186)
- zearalenol results in increased positive regulation of alkaline phosphatase activity, in Endometrium, Cell Line, Tumor (PMID 27401186)
- alternariol inhibits the reaction [zearalenol results in increased positive regulation of cell population proliferation], in Endometrium, Cell Line, Tumor (PMID 27401186)
- zearalenol results in increased positive regulation of cell population proliferation, in Endometrium, Cell Line, Tumor (PMID 27401186)
- zearalenol results in increased positive regulation of glutathione peroxidase activity, in Hep G2 Cells (PMID 28477956)
- zearalenol results in increased positive regulation of intracellular estrogen receptor signaling pathway, in Mammary Glands, Human, Cell Line (PMID 25645597)
- zearalenol results in increased positive regulation of reactive oxygen species biosynthetic process, in Hep G2 Cells (PMID 28477956)
- zearalenol results in increased positive regulation of superoxide dismutase activity, in Hep G2 Cells (PMID 28477956)
- Quercetin inhibits the reaction [zearalenol results in increased reactive oxygen species biosynthetic process], in HCT116 Cells (PMID 26584763)
- zearalenol results in increased reactive oxygen species biosynthetic process, in HCT116 Cells (PMID 26584763)
- Quercetin inhibits the reaction [zearalenol affects regulation of mitochondrial membrane potential], in HCT116 Cells (PMID 26584763)
- zearalenol affects regulation of mitochondrial membrane potential, in HCT116 Cells (PMID 26584763)
- zearalenol affects regulation of reactive oxygen species biosynthetic process, in Neural Stem Cells, Cell Line, Tumor (PMID 32956828)
- [zearalenol co-treated with beauvericin] affects regulation of reactive oxygen species biosynthetic process, in Neural Stem Cells, Cell Line, Tumor (PMID 32956828)
- Quercetin inhibits the reaction [zearalenol results in increased superoxide anion generation], in HCT116 Cells (PMID 26584763)
- zearalenol results in increased superoxide anion generation, in HCT116 Cells (PMID 26584763)
